Protein interactions for ECM and summary of regulators
The Transcription Factor-microRNA Regulatory Network during hESC-chondrogenesis. Rosie Griffiths, et al. Sci Rep. 2020;10:4744. PMC7075910, F7

Protein interactions for ECM and summary of regulators. (A) Protein-protein interaction network for the ‘ECM Organisation’ cluster of co-expressed genes generated using STRING. Genes have been highlighted using GO terms. (B) Summary of key chondrogenic regulators identified and their relationship to known regulators. Pathway of key regulators of hESC-chondrogenesis identified in our analysis using a variety of system biology approaches along with known interactions from the literature. IGF1 is highly co-expressed with several ECM organization associated genes during hESC-chondrogenesis and is an upstream regulator of RELA and JUN. Both these TFs have targets enriched within the cluster of ECM organization genes. Along with IGF-1, miR-22-3p is also highly co-expressed with ECM organization genes during the hESC-differentiation and may be promoting hESC-chondrogenesis by targeting HDAC4 and SP1. MiR-29c-3p and miR-134-5p were also identified as chondrogenic regulators as they had a significant enrichment of targets within the ECM organization cluster and limb development cluster, respectively (targets shown below each microRNA). Molecules in green font are positive regulators of chondrogenesis while those in red are negative regulators of chondrogenesis.

Candidate Homo sapiens genes, from OCR of the figure and alias matching: P4HB, P4HA3, P4HA2, PTX3, ERP27, KCNE4, DPP10, BMP10, TGFBR3, CDH13, TF, ACVRL1, COPZ2, FKBP7, CHPF2, CDH11, TGFBR2, WNT2, PAPPA, GBP1, RELN, IGFBP7, BMP6, SPARC, FLT1, SELE, CHPF, TGFBI, TIMP3, PVR, IGF1, CCL7, LUM, LOX, CCL2, CD55, CFI, HGF, CHRM2, TTR, MASP1, TFPI, IGFBP3, CD82, TGM2, CTSB, CEBPD, IL33, ROBO4, ADCY4, SLIT3, SRPX2, CD69, OSMR, IL6ST, ENTPD3, LTBR, HTR2B, TSLP, ADAM12, JUN, HDAC4, SP1, RELA, HOXB2, ASIC2, CRISPLD2, DCX, HAND2, CNR1, PBX1, NTRK2, PCDH17, MCHR1, MEIS2, KIF26B, COL15A1, COL1A1, COL21A1, COL3A1, COL1A2, COL4A2, FBN1, TSHZ2, ST6GAL2, COL4A1, SORCS1, UNC5C, TBX2, SLC5A7
